# NEURL1
Type: protein
Organism: Homo sapiens
Identifier: O76050
Protein name: E3 ubiquitin-protein ligase NEURL1

Targets:
NEURL1 destabilizes PDE9A by polyubiquitination. PMID 31068605
NEURL1 up-regulates the activity of CPEB3 by ubiquitination. PMID 22153079
NEURL1 destabilizes JAG1 by ubiquitination. PMID 26276215